KCNG4: pathway-derived functional interactions
Reactome functional interaction network. Organism: Homo sapiens.

- KCNG4 is functionally linked, without direction, to [same complex] KCNAB1, KCNAB2, KCNAB3.